HAVCR2
Organism: Homo sapiens

Complexes listed under this subunit:
1. CEACAM1 x2, HAVCR2 x2 [PDB; PDB:5dzl]
2. HAVCR2 x2 [PDB; PDB:7m41, PDB:5f71, PDB:6txz, PDB:8tft]